Proposed scheme for protective actions of adiponectin on DOX-induced cardiomyopathy
Adiponectin Ameliorates Doxorubicin-induced Cardiotoxicity through Akt Protein-dependent Mechanism. Sonomi Maruyama, et al. J Biol Chem. 2011 Sep 16;286(37):32790-32800. PMC3173230, F6

Proposed scheme for protective actions of adiponectin on DOX-induced cardiomyopathy. Adiponectin activates SphK-1/Akt signaling via an LRP1/CRT-dependent pathway, and this pathway protects against DOX-induced cardiac dysfunction by its ability to attenuate myocardial apoptosis.
